n-TIaat17 (MGI:MGI:4413918)
GO-CAM causal activity model. Organism: Mus musculus.

Annotated activities:
- n-TIaat17 acts causally upstream of or within negative regulation of synaptic transmission (occurs in brain) [PMID 32853550]
- n-TIaat17 has no recorded molecular function [GO_REF:0000015]
Other statements:
- n-TIaat17 has no recorded location [GO_REF:0000015]